Relations of Homo sapiens TRIB3 in Comparative Toxicogenomics Database, through Pathway Commons
Gene-to-gene relations here were derived automatically, often by joining two papers through a shared chemical. They need not mean that one gene acts on the other.

TRIB3 changes the state of AKT1 [PMID 12167717, 15268862, 15314020, 15467718, 15718470, 19303758 and 1 more]; MTOR [PMID 30025493]; RPS6KB1 [PMID 30025493].
TRIB3 controls expression of CCL20 [PMID 21220698]; CXCL8 [PMID 21220698]; PRKN [PMID 31059759]; RETN [PMID 32929351]; SNCA [PMID 31059759].
TRIB3 has its expression controlled by ALK [PMID 21233844]; ATF4 [PMID 15775988, 15781252, 18285520, 20110263, 20361218, 27526673 and 2 more]; BRCA1 [PMID 25522274]; CEBPB [PMID 15775988, 15781252, 18285520, 20110263, 20361218, 27526673 and 1 more]; EZR [PMID 27137931]; MDK [PMID 21233844]; NOG [PMID 27188386]; NUPR1 [PMID 16616335].
TRIB3 is affected by 1-nitropyrene [PMID 19041380]; 17alpha-ethynylestradiol [PMID 20170705, 25064622]; 17beta-estradiol [PMID 19484750, 20106945, 20876846, 32145629]; 2,2',4,4'-Tetrabromodiphenyl ether [PMID 19095052]; 2,2',5,5'-tetrachlorobiphenyl [PMID 36804509]; 2,3,7,8-tetrachlorodibenzodioxine [PMID 20106945, 21632981, 22262711, 32109520]; 2-hydroxylinoleic acid [PMID 32397857]; 2-methylcholine [PMID 21179406]; 2-tert-butylhydroquinone [PMID 35724838]; 3,3',4,4',5-pentachlorobiphenyl [PMID 22262711]; 5-aza-2'-deoxycytidine [PMID 23300844]; 5-fluorouracil [PMID 16584549]; 8-Br-cAMP [PMID 22079614]; AM-251 [PMID 16500647]; Archazolid B [PMID 25218289]; Arsenic Trioxide [PMID 23892647, 24356939, 26705709, 27829220, 32929351]; Bardoxolone methyl [PMID 35724838]; CH-223191 [PMID 29704546]; Copper [PMID 20971185, 25167922]; Delta(9)-tetrahydrocannabinol [PMID 16616335, 16818650, 19229996, 21233844, 21542829, 26504004 and 1 more]; Didecyldimethylammonium [PMID 32763356]; L-ascorbic acid [PMID 17639512, 19197388]; Lactic Acid [PMID 30851411]; Mercury [PMID 19937285]; Mitotane [PMID 22966885].
TRIB3 is affected by N-acetyl-L-cysteine [PMID 18723479]; N-benzyloxycarbonyl-L-leucyl-L-leucyl-L-leucinal [PMID 31806706]; N-methyl-4-phenylpyridinium [PMID 16026605, 22776087, 24810058, 28801915]; Polystyrenes [PMID 25102311]; Rosiglitazone [PMID 25572481]; S-(1,2-dichlorovinyl)-L-cysteine [PMID 33725128, 36576512]; Silver [PMID 24974767, 26014281, 28959546]; T-2 toxin [PMID 31863870, 34581912]; Vitamin E [PMID 19244175]; Zinc deficiency [PMID 18593933]; acrylamide [PMID 32763439]; aflatoxin B1 [PMID 19770486, 21632981, 27153756, 33354967]; all-trans-retinoic acid [PMID 23830798, 32929351, 33167477]; amiodarone [PMID 19774075, 24535564, 36586010]; andrographolide [PMID 35724838]; antimycin A [PMID 19304788, 33512557]; arsenite(3-) [PMID 22959463]; atrazine [PMID 22378314]; azaspiracid [PMID 21853993, 28939011]; azathioprine [PMID 22623647]; azoxystrobin [PMID 33512557]; belinostat [PMID 27188386]; benzo[a]pyrene [PMID 19770486, 20064835, 20106945, 21632981, 21715664, 24356939 and 2 more]; benzo[a]pyrene diol epoxide I [PMID 20382639]; beta-naphthoflavone [PMID 32858204].
TRIB3 is affected by betulinic acid [PMID 30482226]; bicalutamide [PMID 15638997]; bis(2-ethylhexyl) phthalate [PMID 31163220]; bisphenol A [PMID 20170705, 21786754, 23557687, 25181051, 25270620, 25912373 and 9 more]; boron molecular entity [PMID 30684454]; bortezomib [PMID 30482226]; cadmium atom [PMID 24284285, 31738976]; caffeine [PMID 35688186]; cannabidiol [PMID 21542829, 26504004, 33244087]; capsaicin [PMID 36044967]; carbamazepine [PMID 25979313]; carboxy-PTIO [PMID 30482226]; chloropicrin [PMID 26352163]; chloroquine [PMID 30482226]; cisplatin [PMID 19561079, 23300844, 27594783]; cobalt dichloride [PMID 19376846, 24386269, 24612858]; copper(II) chloride [PMID 17211630]; copper(II) oxide [PMID 22077320]; copper(II) sulfate [PMID 18579281, 19549813]; crocidolite asbestos [PMID 17331233, 25757056]; crotonaldehyde [PMID 20471460]; curcumin [PMID 18719366]; cyclophosphamide [PMID 24356939]; cyclosporin A [PMID 19159671, 19770486, 20106945, 21632981, 22147139, 23958496 and 4 more]; deguelin [PMID 33512557].
TRIB3 is affected by deoxynivalenol [PMID 23253260, 31863870]; dexamethasone [PMID 19853017, 22733784, 25047013]; dibutyl phthalate [PMID 28973377]; diethyl maleate [PMID 33545341]; dihydroceramide [PMID 32397857]; disodium selenite [PMID 18175754, 24383545]; dorsomorphin [PMID 27188386]; doxorubicin [PMID 30482226]; elesclomol [PMID 18723479]; entinostat [PMID 26272509, 27188386]; ethyl methanesulfonate [PMID 23649840]; fenofibrate [PMID 32929351]; fenpyroximate [PMID 33512557]; flavokawain B [PMID 30025493]; folic acid [PMID 24657277]; fonofos [PMID 22847954]; formaldehyde [PMID 17938736, 27664576]; genistein [PMID 26865667]; hexachlorocyclohexane [PMID 24356939]; hydroquinone [PMID 31256213]; indometacin [PMID 16184411, 17401462]; iron dichloride [PMID 35984750]; isoniazide [PMID 30008028]; lamivudine [PMID 15784690]; lead(0) [PMID 19921347].
TRIB3 is affected by leflunomide [PMID 24136188, 28988120]; lithium chloride [PMID 23527032]; mercury dibromide [PMID 27188386]; methamphetamine [PMID 31059759]; methotrexate [PMID 24657277]; methyl methanesulfonate [PMID 23649840]; methylmercury chloride [PMID 23458150, 28001369]; methylparaben [PMID 31745603]; mono(2-ethylhexyl) phthalate [PMID 36695872]; motexafin gadolinium [PMID 16357179]; naphthoquinone [PMID 23811387]; niclosamide [PMID 36318118]; nitroprusside [PMID 30482226]; nobiletin [PMID 23321314]; ochratoxin A [PMID 29098329, 30008028]; octadecanoic acid [PMID 26739624]; organoselenium compound [PMID 25167922]; p-chloromercuribenzoic acid [PMID 26272509, 27188386]; paracetamol [PMID 17202762, 21420995, 26739624, 29067470, 30008028, 30723492 and 2 more]; paraquat [PMID 32680482, 34097952, 35182771]; parathion [PMID 22847954]; perfluorononanoic acid [PMID 32588087]; perfluorooctane-1-sulfonic acid [PMID 33772556]; perfluorooctanoic acid [PMID 19162173, 27614199, 32578922, 33772556, 36326898]; phenobarbital [PMID 19159669].
TRIB3 is affected by phenylmercury acetate [PMID 26272509, 27188386]; picoxystrobin [PMID 33512557]; pinostrobin [PMID 37777166]; pioglitazone [PMID 32929351]; piroxicam [PMID 21858171]; potassium bromate [PMID 23588252, 30008028]; progesterone [PMID 18037150, 21795739]; prothioconazole [PMID 35048155]; pyrimidifen [PMID 33512557]; quercetin [PMID 17639512]; rotenone [PMID 19304788, 33512557, 36586010]; silicon dioxide [PMID 25895662]; sirolimus [PMID 25307878]; sodium arsenite [PMID 16014739, 19505541, 20371982, 28595984, 29301061, 34032870 and 1 more]; sulforaphane [PMID 35724838]; sunitinib [PMID 31533062]; tebufenpyrad [PMID 33512557]; temozolomide [PMID 31758290]; terbufos [PMID 22847954]; thalidomide [PMID 20525221]; thapsigargin [PMID 22378314, 29453283]; thifluzamide [PMID 33512557]; thimerosal [PMID 27188386]; trichostatin A [PMID 28542535]; tris(2-butoxyethyl) phosphate [PMID 29024780].
TRIB3 is affected by troglitazone [PMID 19140230, 25572481, 28973697]; tungsten molecular entity [PMID 28666766]; tunicamycin [PMID 22378314, 24291486, 29289645, 29453283, 33545341, 36586010]; urethane [PMID 28818685]; valproic acid [PMID 23179753, 24383497, 24535564, 25064622, 25979313, 26272509 and 5 more]; zidovudine [PMID 15784690]; zinc acetate [PMID 16357179]; zoledronic acid [PMID 20977926].